Curated chemical-gene interactions, Comparative Toxicogenomics Database
Organism: Mus musculus

The compound results in increased expression of mRNA:
- Hmox1, Mt1 (PMID 12042074)

Interactions in context:
- the compound promotes the reaction [PRKCA protein results in increased phosphorylation of ABCB11 protein] (PMID 11343252)
- the compound inhibits the reaction [Tetrachlorodibenzodioxin results in increased expression of CYP1A1 mRNA] (PMID 1312672)

Effects on cell and tissue processes:
- Betamethasone inhibits the reaction [the compound results in increased positive regulation of cellular extravasation], in Ear, Skin (PMID 8273557)
- ETH 615 inhibits the reaction [the compound results in increased positive regulation of cellular extravasation], in Ear, Skin (PMID 8273557)
- the compound results in increased positive regulation of cellular extravasation, in Ear, Skin (PMID 8273557)

Compound: Phorbol Esters (MeSH D010703)
